PRPF40A: innate immunity interactions
Curated in InnateDB. Organism: Homo sapiens.

EEB physically associates with PRPF40A (physical association). anti bait coimmunoprecipitation, epithelial cell, prostate gland, PMID 24457600